molybdopterin biosynthetic protein B2 molybdenum cofactor biosynthetic protein B (moaB2, PA3029)

Organism: Pseudomonas aeruginosa PAO1
Location: Cytoplasmic
General function: pteridine-containing compound biosynthetic process, molybdopterin cofactor metabolic process, cofactor biosynthetic process, Mo-molybdopterin cofactor biosynthetic process